Vps13a mouse PMID:26921443
GO-CAM causal activity model. Organism: Mus musculus.

Activities:
1. activity of Vps13a [PMID 26921443]
   occurs in: erythrocyte [PMID 26921443]
   is causally upstream of or within cellular response to osmotic stress [PMID 26921443]

2. activity of Vps13a [PMID 26921443]
   is causally upstream of or within motor behavior [PMID 26921443]

3. activity of Vps13a [PMID 26921443]
   is causally upstream of or within multicellular organism growth [PMID 26921443]

4. activity of Vps13a [PMID 26921443]
   is causally upstream of or within neuromuscular process controlling balance [PMID 26921443]

5. activity of Vps13a [PMID 26921443]
   is causally upstream of or within neuromuscular process [PMID 26921443]

6. activity of Vps13a [PMID 26921443]
   is causally upstream of or within response to environmental enrichment [PMID 26921443]

7. activity of Vps13a [PMID 26921443]
   is causally upstream of or within exploration behavior [PMID 26921443]

8. activity of Vps13a [PMID 26921443]
   is causally upstream of or within locomotory behavior [PMID 26921443]

Gene products: Vps13a